Dichlorvos
Rutilus rutilus, Comparative Toxicogenomics Database, MeSH D004006

Dichlorvos results in decreased activity of protein:
- ACHE, BCHE (PMID 11246494)
